Text mining of the figure suggests these Drosophila melanogaster genes: shi, Shark, Mekk1, spg, crb, cr-b, Ced-12, Rab5, bsk, Src42A, par-6, baz, Rab7, Rac1, Cka, Jra, kay, dor, TP53INP, Cdc42, Dhc64C

Caption: Model of engulfment by follicle cells in the Drosophila ovary. Apoptotic cell recognition (left side): Draper binds to an unknown “eat me” signal (black circles) and activates the JNK signaling cascade (Mekk1, Bsk, Cka, Kay, Jra) through Shark to mediate engulfment. Eiger may or may not interact with a TNF receptor to activate the JNK signaling pathway. α-PS3/β-PS integrin heterodimer signals through Spg and Ced-12 to activate Rac1. Rac1 also activates the JNK signaling pathway. The Crb/Baz, Par-6, and aPKC polarity proteins are also required for engulfment. Dhc64C assists in the trafficking of α-PS3/β-PS. Phagosome maturation (right side): Draper is required for nurse cell phagosome maturation. Draper and corpse material first become enclosed in Rab-5 positive phagosomes and mature into Rab-7 positive phagosomes, until the phagosome fuses with lysosomes for degradation. Shi is required for early phagosome maturation. Dor is required for phagosome and lysosome fusion. Dashed arrows correspond to proteins that were tested without epistasis analysis and have engulfment defects. Question marks correspond to unknown proteins.
Paper: Scrambled Eggs: Apoptotic Cell Clearance by Non-Professional Phagocytes in the Drosophila Ovary. Sandy B. Serizier, et al. Front Immunol. 2017;8:1642. PMC5712531, Figure 3
Pathway figure: Engulfment by follicle cells in the Drosophila ovary
